MNXR121627: RXN-2222.c

Reaction: sinigrin + methanesulfonate + H(+) = O2 + glucoiberin
Mass and charge balanced.
Compounds:
- sinigrin (MNXM1371102; chebi:9162), C10H16NO9S2, charge -1, SMILES C=CC/C(=N/OS(=O)(=O)[O-])S[C@@H]1O[C@H](CO)[C@@H](O)[C@H](O)[C@H]1O
- methanesulfonate (MNXM1485; chebi:25224), CH3O3S, charge -1, SMILES [H]C([H])([H])S(=O)(=O)[O-]
- H(+) (MNXM1; mnx:PROTON), H, charge 1, SMILES [H+]
- O2 (MNXM735438; chebi:15379), O2, charge 0, SMILES O=O
- glucoiberin (MNXM740885; metacycM:3-METHYLSULFINYLPROPYL-GLUCOSINOLATE), C11H20NO10S3, charge -1, SMILES CS(=O)CCC/C(=N/OS(=O)(=O)[O-])S[C@@H]1O[C@H](CO)[C@@H](O)[C@H](O)[C@H]1O
EC numbers: 1.14.11.M8

The same reaction in each source database:
- MetaCyc RXN-2222: glucoiberin + dioxygen => H+ + sinigrin + methanesulfonate
- ModelSEED rxn23785 (RXN-2222.c): O2 + Glucoiberin = H+ + Sinigrin + methanesulfonate
